WNT8B
Organism: Homo sapiens
Protein name: Protein Wnt-8b

Ligands in cell-cell communication lists:
- CER1 (Cerberus): listed by OmniPath ligrecextra; inhibition
- DKK1 (Dickkopf-related protein 1): listed by OmniPath ligrecextra; inhibition; PMID 11448771, 17804805, 22807036
- DKK2 (Dickkopf-related protein 2): listed by OmniPath ligrecextra; inhibition
- DKK4 (Dickkopf-related protein 4): listed by OmniPath ligrecextra; inhibition
- DRAXIN (Draxin): listed by OmniPath ligrecextra; inhibition
- FRZB (Secreted frizzled-related protein 3): listed by OmniPath ligrecextra; inhibition
- IGFBP4 (Insulin-like growth factor-binding protein 4): listed by OmniPath ligrecextra; inhibition
- NOTUM (Palmitoleoyl-protein carboxylesterase NOTUM): listed by OmniPath ligrecextra; inhibition
- PORCN (Protein-serine O-palmitoleoyltransferase porcupine): listed by OmniPath ligrecextra; stimulation
- RSPO1 (R-spondin-1): listed by OmniPath ligrecextra; stimulation
- RSPO2 (R-spondin-2): listed by OmniPath ligrecextra; stimulation
- RSPO3 (R-spondin-3): listed by OmniPath ligrecextra; stimulation
- RSPO4 (R-spondin-4): listed by OmniPath ligrecextra; stimulation
- SERPINF1 (Pigment epithelium-derived factor): listed by OmniPath ligrecextra; inhibition
- SFRP1 (Secreted frizzled-related protein 1): listed by OmniPath ligrecextra; inhibition
- SFRP2 (Secreted frizzled-related protein 2): listed by OmniPath ligrecextra; inhibition
- SFRP4 (Secreted frizzled-related protein 4): listed by OmniPath ligrecextra; inhibition
- SFRP5 (Secreted frizzled-related protein 5): listed by OmniPath ligrecextra; inhibition
- SOST (Sclerostin): listed by OmniPath ligrecextra; inhibition
- SOSTDC1 (Sclerostin domain-containing protein 1): listed by OmniPath ligrecextra; inhibition
- WIF1 (Wnt inhibitory factor 1): listed by OmniPath ligrecextra; inhibition